L-arginine degradation via ADI pathway in Rhizobium meliloti (strain 1021) (Ensifer meliloti) (Sinorhizobium meliloti)

Class: Amino-acid degradation

Member: Carbamate kinase, gene arcC (RA0369), UniProt Q92ZT0, EC 2.7.2.2
  hydrogencarbonate + NH4(+) + ATP = carbamoyl phosphate + ADP + H2O + H(+) [RHEA:10152]
  Location: Cytoplasm
  Evidence for the pathway: by similarity

Sub-pathway: carbamoyl phosphate from L-arginine
Step 1 of 2: Arginine deiminase 1, gene arcA1 (RA0367), UniProt Q92ZT2, EC 3.5.3.6
  L-arginine + H2O = L-citrulline + NH4(+) [RHEA:19597]
  Location: Cytoplasm
Step 1 of 2: Arginine deiminase 2, gene arcA2 (RA0915), UniProt Q92YG5, EC 3.5.3.6
  L-arginine + H2O = L-citrulline + NH4(+) [RHEA:19597]
  Location: Cytoplasm
Step 2 of 2: Ornithine carbamoyltransferase, catabolic, gene arcB (RA0368), UniProt Q92ZT1, EC 2.1.3.3
  carbamoyl phosphate + L-ornithine = L-citrulline + phosphate + H(+) [RHEA:19513]
  Location: Cytoplasm
  Function: Reversibly catalyzes the transfer of the carbamoyl group from carbamoyl phosphate (CP) to the N(epsilon) atom of ornithine (ORN) to produce L-citrulline.
